Mtdh (MGI:MGI:1914404)
GO-CAM causal activity model. Organism: Mus musculus.

Annotated activities:
- Mtdh has double-stranded RNA binding [sequence orthology: PMID 21266579]